Pyridoxal 5'-phosphate salvage in Rhodopseudomonas palustris (strain TIE-1)

Class: Cofactor metabolism

Sub-pathway: pyridoxal 5'-phosphate from pyridoxamine 5'-phosphate
Step 1 of 1: Pyridoxine/pyridoxamine 5'-phosphate oxidase, gene pdxH (Rpal_1389), UniProt B3QIK5, EC 1.4.3.5
  pyridoxamine 5'-phosphate + O2 + H2O = pyridoxal 5'-phosphate + H2O2 + NH4(+) [RHEA:15817]
  pyridoxine 5'-phosphate + O2 = pyridoxal 5'-phosphate + H2O2 [RHEA:15149]
  Cofactors: FMN
  Evidence for the pathway: by sequence model

Sub-pathway: pyridoxal 5'-phosphate from pyridoxine 5'-phosphate
Step 1 of 1: Pyridoxine/pyridoxamine 5'-phosphate oxidase, gene pdxH (Rpal_1389), UniProt B3QIK5, EC 1.4.3.5
  pyridoxamine 5'-phosphate + O2 + H2O = pyridoxal 5'-phosphate + H2O2 + NH4(+) [RHEA:15817]
  pyridoxine 5'-phosphate + O2 = pyridoxal 5'-phosphate + H2O2 [RHEA:15149]
  Cofactors: FMN
  Function: Catalyzes the oxidation of either pyridoxine 5'-phosphate (PNP) or pyridoxamine 5'-phosphate (PMP) into pyridoxal 5'-phosphate (PLP).
  Evidence for the pathway: by sequence model
